Dffa (MGI:MGI:1196227)
GO-CAM causal activity model. Organism: Mus musculus.

Annotated activities:
- Dffa acts causally upstream of or within negative regulation of apoptotic DNA fragmentation [mutant phenotype: PMID 10601318]
- Dffa acts causally upstream of or within thymocyte apoptotic process [mutant phenotype: PMID 10601318]
- Dffa acts causally upstream of or within positive regulation of apoptotic process [mutant phenotype: PMID 14663139]
Other statements:
- Dffa (located in nucleus) [sequence orthology: PMID 15572351]